Complex: PAF1 complex
Organism: Schizosaccharomyces pombe 972h-
Complex Portal accession: CPX-26453
Also called: PAF1C; Cdc73/Paf1 complex; Polymerase Associated Factor 1

A multifunctional complex involved in many aspects of RNA polymerase II (Pol II) transcriptional regulation, including transcriptional elongation, 3'-terminal end processing, and histone modification. Role in 3'-end formation of mRNAs, required for the recruitment of cleavage and polyadenylation factors cft1 (O74733) and pcf11 (Q1023) to RNA polymerase II.

Gene Ontology: RNA polymerase II complex binding (GO:0000993); Cdc73/Paf1 complex (GO:0016593); transcription elongation from RNA polymerase II promoter (GO:0006368)

Components:
1. tpr1 (Tetratricopeptide repeat protein 1, UniProt O42668)
2. SPBC651.09c (RNA polymerase-associated protein C651.09c, UniProt O94667)
3. SPBC13E7.08c (Uncharacterized protein C13E7.08c, UniProt Q9P6R2)
4. SPAC664.03 (RNA polymerase II-associated protein 1 homolog, UniProt Q9US06)
5. cdc73 (Cell division control protein 73, UniProt Q9UUE7)

Evidence: biological system reconstruction evidence based on inference from background scientific knowledge used in manual assertion (ECO:0005547); intact:EBI-2436762
References: PMID 25972440, PMID 33811920, PMID 31315658